N-acylneuraminate-9-phosphatase
KEGG ortholog K01097
Symbol: NANP
EC: 3.1.3.29

Reactions catalysed
N-Acetylneuraminate 9-phosphate + H2O <=> N-Acetylneuraminate + Orthophosphate (R01805)

Pathways
O-Antigen nucleotide sugar biosynthesis (map00541)
Metabolic pathways (map01100)
Biosynthesis of nucleotide sugars (map01250)

Modules
CMP-Neu5Ac/Neu5Gc biosynthesis, animals, UDP-GlcNAc => CMP-Neu5Ac => CMP-Neu5Gc (M00955)

Functional classification
KEGG Orthology (KO) > Brite Hierarchies > Protein families: metabolism > Protein phosphatases and associated proteins
Enzymes > 3. Hydrolases > 3.1  Acting on ester bonds > 3.1.3  Phosphoric-monoester hydrolases > 3.1.3.29  N-acylneuraminate-9-phosphatase
Protein phosphatases and associated proteins > HAD phosphatases > Other HAD phosphatases

Genes in model organisms
Homo sapiens (human): NANP
Mus musculus (house mouse): Nanp
Drosophila melanogaster (fruit fly): CG15771
Rattus norvegicus (rat): Nanp
Danio rerio (zebrafish): nanp

Cross-references
GO: 0050124

References
Maliekal P et al. Identification of the sequence encoding N-acetylneuraminate-9-phosphate phosphatase. Glycobiology 16:165-72 (2006) doi:10.1093/glycob/cwj050
